Il17rb (interleukin 17 receptor B)
Mus musculus, PhosphoSitePlus regulatory sites

Protein type: Membrane protein, integral
UniProt: Q9JIP3

Modified sites with a known effect (2):
- Y444 phosphorylation: LHKYLVVyLGGADLK | domain SEFIR | function: molecular association, regulation | protein binding: STAT5A (induced) | PMID 25821217
- Y454 phosphorylation: GADLKGDyNALSVCP | domain SEFIR | function: molecular association, regulation | protein binding: STAT5A (induced) | PMID 25821217
